Condensin II
Type: complex
Organism: Homo sapiens
Identifier: SIGNOR-C342
Members: SMC2, NCAPD3, NCAPH2, NCAPG2, SMC4

Curated causal relations that act on it:
NCAPD3 (Condensin-2 complex subunit D3) is a component of Condensin II (complex).
  Evidence (PMID 32445620; Homo sapiens): The majority of higher eukaryotes, including humans, have two condensins, condensin I (CI) and II (CII) Although sharing the same SMC subunits (SMC2 and SMC4), condensin I and II have distinct non-SMC regulatory subunits, including the kleisin subunit (CAP-H and CAP-H2, respectively) and a pair of HEAT repeat subunits (CAP-D2/G and CAP-D3/G2, respectively; Figure 1B). the combined actions of both condensins contribute to formation of a nested-loop architecture necessary to achieve the highest level of chromosome compaction.

NCAPG2 (Condensin-2 complex subunit G2) is a component of Condensin II (complex).
  Evidence (PMID 32445620; Homo sapiens): The majority of higher eukaryotes, including humans, have two condensins, condensin I (CI) and II (CII) Although sharing the same SMC subunits (SMC2 and SMC4), condensin I and II have distinct non-SMC regulatory subunits, including the kleisin subunit (CAP-H and CAP-H2, respectively) and a pair of HEAT repeat subunits (CAP-D2/G and CAP-D3/G2, respectively; Figure 1B). the combined actions of both condensins contribute to formation of a nested-loop architecture necessary to achieve the highest level of chromosome compaction.

NCAPH2 (Condensin-2 complex subunit H2) is a component of Condensin II (complex).
  Evidence (PMID 32445620; Homo sapiens): The majority of higher eukaryotes, including humans, have two condensins, condensin I (CI) and II (CII) Although sharing the same SMC subunits (SMC2 and SMC4), condensin I and II have distinct non-SMC regulatory subunits, including the kleisin subunit (CAP-H and CAP-H2, respectively) and a pair of HEAT repeat subunits (CAP-D2/G and CAP-D3/G2, respectively; Figure 1B). the combined actions of both condensins contribute to formation of a nested-loop architecture necessary to achieve the highest level of chromosome compaction.

SMC2 (Structural maintenance of chromosomes protein 2) is a component of Condensin II (complex).
  Evidence (PMID 32445620; Homo sapiens): The majority of higher eukaryotes, including humans, have two condensins, condensin I (CI) and II (CII) Although sharing the same SMC subunits (SMC2 and SMC4), condensin I and II have distinct non-SMC regulatory subunits, including the kleisin subunit (CAP-H and CAP-H2, respectively) and a pair of HEAT repeat subunits (CAP-D2/G and CAP-D3/G2, respectively; Figure 1B). the combined actions of both condensins contribute to formation of a nested-loop architecture necessary to achieve the highest level of chromosome compaction.

SMC4 (Structural maintenance of chromosomes protein 4) is a component of Condensin II (complex).
  Evidence (PMID 32445620; Homo sapiens): The majority of higher eukaryotes, including humans, have two condensins, condensin I (CI) and II (CII) Although sharing the same SMC subunits (SMC2 and SMC4), condensin I and II have distinct non-SMC regulatory subunits, including the kleisin subunit (CAP-H and CAP-H2, respectively) and a pair of HEAT repeat subunits (CAP-D2/G and CAP-D3/G2, respectively; Figure 1B). the combined actions of both condensins contribute to formation of a nested-loop architecture necessary to achieve the highest level of chromosome compaction.